Regulon: Fur regulon
Organism: Listeria welshimeri serovar 6b str. SLCC5334
Source: RegPrecise 3
Regulator type: Transcription factor
Regulation mode: repressor (activator)
Size: 25 genes in 14 operons
Method: comparative genomics reconstruction; positions are relative to the first gene's start codon
Biological process: Iron homeostasis
Effector: Iron ion, (Fe2+)
Regulator family: FUR
Regulator locus tag: lwe1982
Regulog: Fur - Listeriaceae

Regulated operons:
- fhuA. Sites: GGTGATAATCATTCTCAAT at -126 (score 5.8); ACTGAGAATTATTATCAAT at -35 (score 5.8). Genes: fhuA (lwe1985): Ferrichrome-binding periplasmic protein precursor (TC 3.A.1.14.3).
- isdC-isdA-isdE-isdF-ABC-type cobalamin/Fe3+-siderophores transport systems, ATPase components-srtB. Sites: ATTGACAATGATAATCATT at -126 (score 5.8); AATGATAATCATTATCAAT at -120 (score 6.5). Genes: isdC (lwe2203): Haem uptake protein IsdC; isdA (lwe2202): Cell surface protein IsdA, transfers heme from hemoglobin to apo-IsdC; isdE (lwe2201): Heme ABC transporter, haem-binding protein IsdE; isdF (lwe2200): Heme ABC transporter, permease component IsdF; ABC-type cobalamin/Fe3+-siderophores transport systems, ATPase components (lwe2199): Heme transporter analogous to IsdDEF, ATP-binding protein; srtB (lwe2198): Sortase, SrtB family.
- COG0635. Site: ATTGATAATAATGATAAAT at -10 (score 5.4). Genes: COG0635 (lwe1491): Oxygen-independent coproporphyrinogen III oxidase, putative.
- fepB. Sites: AACGATAATGAAAATCATT at -42 (score 5.2); AATGAAAATCATTTTCAAT at -36 (score 6.1). Genes: fepB (lwe0511): Ferrichrome-binding periplasmic protein precursor (TC 3.A.1.14.3).
- dps. Site: AGTGATAATCATTATAAAA at -35 (score 5.5). Genes: dps (lwe0921): Iron-binding ferritin-like antioxidant protein / Ferroxidase (EC 1.16.3.1).
- fur. Sites: AATTATAATTATTATAAAC at -93 (score 5.2); AATGATAATGATGATAATT at -60 (score 5.6). Genes: fur (lwe1982): Transcriptional regulator for iron transport and metabolism, Fur family.
- lmo2261-lmo2260. Site: AATGAAAATCATTCTCAGA at -66 (score 5.6). Genes: lmo2261 (lwe2276): PaaD-like protein (DUF59) involved in Fe-S cluster assembly; lmo2260 (lwe2275): Acetyltransferase, GNAT family.
- fepB2-fepD2-fepC2. Site: AATGAAAATAATTCTCAAT at -91 (score 5.9). Genes: fepB2 (lwe2378): Ferrichrome-binding periplasmic protein precursor (TC 3.A.1.14.3); fepD2 (lwe2377): Ferrichrome transport system permease protein (TC 3.A.1.14.3); fepC2 (lwe2376): Ferrichrome transport ATP-binding protein (TC 3.A.1.14.3).
- feoA-feoB. Sites: GTTGATAATGATTATCATA at -54 (score 5.9); AATGATTATCATATTCAGT at -48 (score 5.4). Genes: feoA (lwe2125): Ferrous iron transport protein A; feoB (lwe2126): Ferrous iron transport protein B.
- porA. Site: AATAAGAATGATTATAAAA at -46 (score 5.1). Genes: porA (lwe0820): Pyruvate-flavodoxin oxidoreductase (EC 1.2.7.-).
- fhuC-PF07992. Sites: ATTGATAATAATTCTCAGT at -135 (score 5.8); ATTGAGAATGATTATCACC at -44 (score 5.8). Genes: fhuC (lwe1986): Ferrichrome transport ATP-binding protein FhuC (TC 3.A.1.14.3); PF07992 (lwe1987): Thioredoxin reductase (EC 1.8.1.9).
- isdG. Sites: ATTGACAATGAGAATCATT at -84 (score 5.4); AATGAGAATCATTATCAAT at -78 (score 6.3). Genes: isdG (lwe0452): Heme-degrading cytoplasmic oxygenase IsdG.
- fhuB-fhuG. Site: ATTGATAATTATTATCACT at -59 (score 6). Genes: fhuB (lwe1984): Ferrichrome transport system permease protein FhuB (TC 3.A.1.14.3); fhuG (lwe1983): Ferrichrome transport system permease protein FhuG.
- katG. Site: TTTAATAATTATTATAAAT at -54 (score 5). Genes: katG (lwe2731): Catalase (EC 1.11.1.6).
